ECM14 Scer conserved carboxypeptidase-like protein
Organism: Saccharomyces cerevisiae S288C
Type: Gene Ontology causal activity model

Activities:
1. , enabled by ECM14 [no data found: GO_REF:0000015]
   occurs in: fungal-type vacuole [PMID 14562095, PMID 26928762]
   part of: proteolysis [PMID 15606766]

Gene products: ECM14